Synovial sarcoma
KEGG disease H00050
Category: Cancer

Synovial sarcomas account for 7% to 10% of all human soft-tissue sarcomas. The tumors arise at any age, but affect mainly young adults and more commonly males. Clinically, they appear as deep-seated slowly growing masses. In more than half of the cases, metastases develop, primarily to the lungs but also to the lymph nodes and bone marrow. A specific translocation, t(X; 18)(p11.2; q11.2), is found in more than 90% of reported synovial sarcoma, including biphasic, monophasic, and poorly differentiated tumors. The breakpoints of the t(X; 18) have been cloned and shown to involve the fusion of the SYT gene at 18q11 to either of two highly homologous genes at Xp11 called SSX1 and SSX2. The SYT-SSX1 fusion is associated with biphasic morphology and a worse prognosis, whereas the SYT-SSX2 fusion tends to show monophasic morphology and better outcome.

[Genes]
* SYT-SSX1 (translocation) (SSX family member 1)
* SYT-SSX2 (translocation) (SSX family member 2)
* IGF-IR (overexpression) (insulin like growth factor 1 receptor)

[Drugs]
* Afamitresgene autoleucel (HLA-A*02 restricted)

[Parent group]
* Solid tumor
* Soft tissue sarcomas

[Classification]
* Human diseases in ICD-11 classification > 02 Neoplasms > Malignant neoplasms, except primary neoplasms of lymphoid, haematopoietic, central nervous system or related tissues > Malignant neoplasms, stated or presumed to be primary, of specified sites, except of lymphoid, haematopoietic, central nervous system or related tissues > Malignant mesenchymal neoplasms > 2B5A  Synovial sarcoma, primary site

[Cross-references]
* ICD-11: 2B5A
* MeSH: D013584

[References]
* dos Santos NR et al. Molecular mechanisms underlying human synovial sarcoma development. Genes Chromosomes Cancer 30:1-14 (2001) doi:10.1002/1098-2264(2000)9999:9999<::AID-GCC1056>3.0.CO;2-G
* Letson GD and Muro-Cacho CA. Genetic and molecular abnormalities in tumors of the bone and soft tissues. Cancer Control 8:239-51 (2001) PMID:11378650 [gene, tumor type]
* Helman LJ and Meltzer P. Mechanisms of sarcoma development. Nat Rev Cancer 3:685-94 (2003) doi:10.1038/nrc1168
* Fisher C. Current aspects of the pathology of soft tissue sarcomas. Semin Radiat Oncol 9:315-27 (1999) doi:10.1053/SRAO00900315
* Inagaki H et al. Association of SYT-SSX fusion types with proliferative activity and prognosis in synovial sarcoma. Mod Pathol 13:482-8 (2000) PMID:10824918 [marker]
* Bijwaard KE et al. Detection of SYT-SSX fusion transcripts in archival synovial sarcomas by real-time reverse transcriptase-polymerase chain reaction. J Mol Diagn 4:59-64 (2002) PMID:11826189 [marker]
